MNXR177188: RXN-8345.c

Reaction: (6Z,9Z,12Z)-octadecatrienoyl-containing glycerolipid = (8Z,11Z,14Z)-eicosatrienoate
Not balanced or not checked.
Compounds:
- (6Z,9Z,12Z)-octadecatrienoyl-containing glycerolipid (MNXM11636; chebi:90081), C18H29O*, charge 0, SMILES [*]C(=O)CCCC/C=C\C/C=C\C/C=C\CCCCC
- (8Z,11Z,14Z)-eicosatrienoate (MNXM1370278; chebi:71589), C20H33O2, charge -1, SMILES CCCCC/C=C\C/C=C\C/C=C\CCCCCCC(=O)[O-]

The same reaction in each source database:
- ModelSEED rxn24835 (RXN-8345.c): Gamma-linolenoyl-groups = 8,11,14-Icosatrienoate
- ModelSEED rxn24836 (RXN-8345.r): Gamma-linolenoyl-groups = 8,11,14-Icosatrienoate
